Hypothetical mechanism by which SARS-CoV-2 successfully evade the immune system while maintaining an inflammatory feedback loop
The role of kallikrein-kinin and renin-angiotensin systems in COVID-19 infection. Patricia Ribeiro de Carvalho, et al. Peptides. 2021 Jan;135:170428-170428. PMC7553876, F1

Hypothetical mechanism by which SARS-CoV-2 successfully evade the immune system while maintaining an inflammatory feedback loop. Following infection coronaviruses remain highly pathogenic at least in part due to the various viral mechanisms allowing them to evade and suppress the IFN response. The CoVs interfere with several processes in innate antiviral immunity. The SARS-CoV-2 can inhibit pattern recognition receptors (PPRs) and/or reduce IFN-I/III levels. ADAM17 (a desintegrin and metalloproteinase 17)-mediated proteolytic cleavage of ACE2 is upregulated by endocytosed SARS-CoV-2 viral particle, that results in over-production of angiotensin II (Angio II) by the related enzyme ACE. The elevate angiotensin II levels increase the activity of angiotensin 1 receptors (AT1R) as found in conditions like fibrosis and inflammation as well as increase reactive oxygen species (ROS) formation and vasoconstriction. In turn, increased angiotensin II enhances IL-6 production via JAK/STAT pathway, thus establishing a positive feedback loop. Moreover, the angiotensin II/AT1 receptor axis activates ADAM17 that cleaves and inactivates ACE2, enhancing angiotensin II levels. In addition, ADAM17 induction also cleaves the membrane form of IL-6Rα to the soluble form (sIL-6Rα), followed by the gp130-mediated activation of STAT, further amplifying the IL-6 signal. The SARS-CoV-2 can also activate NF-κB signaling pathway through increased IκB degradation, a process that leads to the transcription of several pro-inflammatory cytokines that results in what is called a cytokine storm.

Text mining of the figure suggests these Homo sapiens genes: TMPRSS2, ACE2, ADAM17, IL1B, CCL3
